PIK3CB: innate immunity interactions
Curated in InnateDB. Organism: Homo sapiens.

- Phosphorylation of PIK3R1 by PIK3CB (phosphorylation; PIK3CB as enzyme, PIK3R1 as enzyme target). anti tag coimmunoprecipitation, kidney cell line, PMID 14729945